Reactions and enzymes of one metabolic pathway
- no enzyme assigned: ATP + microcin C precursor peptide (MccA) + H+ = diphosphate + microcin C intermediate 1
   note: natural substrates, generic
   ids: MetaCyc RXN-23324
- no enzyme assigned: S-adenosyl-L-methionine + microcin C intermediate 4 = microcin C intermediate 5 + S-methyl-5'-thioadenosine
   note: natural substrates, generic
   ids: MetaCyc RXN-23329
- no enzyme assigned: microcin C intermediate 1 = microcin C intermediate 2 + AMP + H+
   note: natural substrates, generic
   ids: MetaCyc RXN-23325
-  (EC 4.1.1): microcin C intermediate 5 + H+ = microcin C + CO2
   note: natural substrates, generic
   ids: MetaCyc RXN-23330
- no enzyme assigned: ATP + microcin C intermediate 2 = microcin C intermediate 3 + diphosphate
   note: natural substrates, generic
   ids: MetaCyc RXN-23326
- no enzyme assigned: microcin C = microcin C
   note: natural substrates
   ids: MetaCyc TRANS-RXN-1532
- no enzyme assigned: microcin C intermediate 3 + H2O = microcin C intermediate 4 + H+
   note: natural substrates, generic
   ids: MetaCyc RXN-23327
Gene names in square brackets are Swiss-Prot proteins with that EC number.

Pathway: microcin C biosynthesis (MetaCyc pathway; reactions matched in BKMS-react)